Relations of Homo sapiens IBSP in Comparative Toxicogenomics Database, through Pathway Commons
Pathway Commons computed the links between genes from records about chemicals. Many just mean that two genes share a chemical or a treatment in the cited papers.

IBSP has its expression controlled by BMP2; CYP27B1 [PMID 21542014]; RHOA.
IBSP is affected by 2,3,7,8-tetrachlorodibenzodioxine [PMID 30203000, 31887333]; L-ascorbic acid [PMID 28105418]; S-(1,2-dichlorovinyl)-L-cysteine [PMID 35811015]; Zinc deficiency [PMID 16979875]; all-trans-retinoic acid [PMID 33167477]; aluminium oxide [PMID 19464052]; anthra[1,9-cd]pyrazol-6(2H)-one [PMID 31051157]; benzo[a]pyrene [PMID 27901495]; cadmium atom [PMID 20570719]; calcidiol [PMID 21542014]; calcitriol [PMID 21542014, 28105418]; cobalt dichloride [PMID 26054564]; eugenol [PMID 21706355]; geranylgeraniol [PMID 15324309]; ketoconazole [PMID 21542014]; lipopolysaccharide [PMID 35811015]; magnesium atom [PMID 10397942]; nickel atom [PMID 14575637]; nitroprusside [PMID 22543296]; phorbol 13-acetate 12-myristate [PMID 16979875]; sirolimus [PMID 31051157]; titanium dioxide [PMID 19464052]; trichostatin A [PMID 14575637]; zoledronic acid [PMID 15324309].